Mechanism illustration of the present study
Harmine alleviates LPS-induced acute lung injury by inhibiting CSF3-mediated MAPK/NF-κB signaling pathway. Yihui Zhai, et al. Respir Res. 2025 Mar 28;26(NA). PMC11954213, F10

Mechanism illustration of the present study. Harmine inhibited inflammation by blocking CSF3-mediated MAPK/NF-κB signaling pathway activation, thereby reducing LPS-induced inflammatory factor storm and ultimately alleviating LPS-induced ALI in mice

Automatic matches of the figure's words to Homo sapiens gene names (unchecked): TLR4, IRF6, LY96, CSF3, MAPK1, MAPK3, MAPK11, MAPK12, MAPK13, MAPK14, MAPK8, MAPK9, MAPK10, NFKB1, RELA, SYT1, GORASP1, WNK1, IL6, TNF, IL1A, IL1B
